Pathway figure: Targeting the p53-MDM2 interaction by the small-molecule MDM2 antagonist Nutlin-3a: a new challenged target therapy in adult Philadelphia positive acute lymphoblastic leukemia patients
Paper: Targeting the p53-MDM2 interaction by the small-molecule MDM2 antagonist Nutlin-3a: a new challenged target therapy in adult Philadelphia positive acute lymphoblastic leukemia patients. Stefania Trino, et al. Oncotarget. 2016 Mar 15;7(11):12951-12961. PMC4914334, F1
Automatic matches of the figure's words to Homo sapiens gene names (unchecked): TP53, CDKN2A, MDM2

Caption: The CDKN2A locus encodes ARF protein that binds MDM2. This interaction antagonizes the ubiquitin ligase activity of MDM2, stabilizes p53 and triggers p53 signaling. CDKN2A deletion eliminates the tumor surveillance mechanism based on ARF-MDM2 interaction. Nutlin-3a binds MDM2 with consequently activation of p53 pathway.
